SPTBN1 mutation
KEGG variant 6711v1, Homo sapiens
Type: Loss of function
Gene: SPTBN1  spectrin beta chain, non-erythrocytic 1 isoform 1

Variations
* mutations; OmimVar: 182790

Networks
* Cytoskeleton in neurons (nt06541)
* IgSF CAM signaling (nt06546)

Diseases
* Developmental delay, impaired speech, and behavioral abnormalities (H03077)

References
* Cousin MA et al. Pathogenic SPTBN1 variants cause an autosomal dominant neurodevelopmental syndrome. Nat Genet 53:1006-1021 (2021) doi:10.1038/s41588-021-00886-z
